GS3G (cpd23082) in ModelSEED biochemistry

formula C20H33N6O12S3, charge -1, mass 646.0; SMILES [NH3+]C(CCC(=O)NC(CSSSCC(NC(=O)CCC([NH3+])C(=O)[O-])C(O)[NH2+]CC(=O)[O-])C(=O)NCC(=O)[O-])C(=O)[O-]; InChIKey IMZRQZICOZIGNP-UHFFFAOYSA-M

Synonyms: bisorganyltrisulfane

MetaCyc CPD-11763

Formed in:
- 2 S-Sulfanylglutathione + Donor-H2 <=> H2S + Acceptor + GS3G (rxn44438)
Consumed in:
- H2S + GS3G => 2 H+ + 2 S-Sulfanylglutathione (rxn21156)